SynGO synapse annotation of Rpl34
GO-CAM causal activity model. Organism: Mus musculus.
Rationale: 14/5/2018 Pim rule: NAS_CPLX_1 rationale: Polyribosomes are present in dendritic spines (PMID:12165474, electron microscopy). RL34 is a generally accepted constituent of the ribosome. No functions of RL34 are known independent from the ribosomal complex. Inference to term 'ribosome (GO:0005840)' part_of 'postsynapse (GO:0098794)' is trivial. C_ref CC: PMID:12165474 (dendritic spine head) P_inf CC: SynGO ID #3185 P_inf CC additional: - Biesemann et al.(2014), PMID:24413018, TableS1, prep:synapse - Bayes et al.(2012), PMID:23071613, TableS1, prep:psd Complex membership: RL34 protein is a fixed member of the 60S ribosomal subunit complex. - Shown in crystal structure (PMID:28138070, see Fig.1, name: el34) - GO annotations to 'structural constituent of ribosome' (ISO and IEA). Experimental description: "In-depth protein profiling of the postsynaptic density from mouse hippocampus using data-independent acquisition proteomics."
Gene products: Rpl34

Annotated activities:
1. activity of Rpl34 [author statement without traceable support: PMID 25211037]
   occurs in: ribosome (part of postsynapse) [PMID 25211037]